Equation: oleuropein + H2O = oleuropein aglycone + D-glucose
Left side:
- oleuropein: CHEBI:7747; formula C25H32O13, charge 0; SMILES C/C=C1/[C@H](O[C@@H]2O[C@H](CO)[C@@H](O)[C@H](O)[C@H]2O)OC=C(C(=O)OC)[C@H]1CC(=O)OCCc1ccc(O)c(O)c1
- H2O [water]: CHEBI:15377; formula H2O, charge 0; SMILES O
Right side:
- oleuropein aglycone: CHEBI:139162; formula C19H22O8, charge 0; SMILES C/C=C1/[C@H](O)OC=C(C(=O)OC)[C@H]1CC(=O)OCCc1ccc(O)c(O)c1
- D-glucose [D-glucopyranose]: CHEBI:4167; formula C6H12O6, charge 0; SMILES OC[C@H]1OC(O)[C@H](O)[C@@H](O)[C@@H]1O
Reaction SMILES (left to right): [H][C@@]1(CC(=O)OCCC2=CC(O)=C(O)C=C2)C(C(=O)OC)=CO[C@@H](O[C@@H]2O[C@H](CO)[C@@H](O)[C@H](O)[C@H]2O)/C1=C/C.[H]O[H]>>[H][C@@]1(CC(=O)OCCC2=CC(O)=C(O)C=C2)C(C(=O)OC)=CO[C@@H](O)/C1=C/C.OC[C@H]1OC(O)[C@H](O)[C@@H](O)[C@@H]1O
Status: approved, chemically balanced.

Enzymes curated in Swiss-Prot (1 proteins, 1 organisms):
- Olea europaea (Common olive): GLU (Q8GVD0; experimental; PMID:25697790)

Literature: PMID:19689134, PMID:22475562, PMID:16349442, PMID:28483880, PMID:25697790

Enzyme classification: EC 3.2.1.206, oleuropein beta-glucosidase
Cross-references: MetaCyc RXN-18857; KEGG R11942
Rhea entry RHEA:55740.
